2-acyl-sn-glycero-3-phosphocholine(1+) (Saccharomyces cerevisiae): relations recorded in KEGG
Pathway Commons derived these pairs by rule from the database's reactions. Any PMIDs belong to those reactions, and may not test the pair.

2-acyl-sn-glycero-3-phosphocholine(1+) is used to produce choline alfoscerate; fatty acid.